EC 3.4.24.23: matrilysin (BRENDA) (part 3 of 10)
Substrates and products in Homo sapiens: elastin + H2O degradation; products: elastin peptides in the range of 500-8000 Da [Heinz 2011]; elastin + H2O degradation. MMP-7 mainly cleaves in N- and C-terminal regions of elastin's precursor, which involves linkages in domains encoded by exons 2, 3, 5-7, 26, and 30-33. Only few cleavages occur in the central part of the precursor and no cleavages in regions in elastin that are involved in cross-linking. MMP-7 shows a strong preference for Leu in P1' and also accepts Val, Gly, and Pro at this position, whereas Ala is not preferred at P1', molecular modeling, overview. Not only the size of the amino acid residue in P1' but also the orientation of the neighboring P1 residue and, thus, the orientation of the peptide bond that is cleaved influences the cleavage preference of MMP-7, cleavage site specificity of MMP-7 in human skin elastin, overview; products: elastin peptides in the range of 500-8000 Da [Heinz 2011]; two substrate peptides present in human skin elastin: PGGLAG, residues 67-72, containing Leu at P1', and LGGAGQ, residues 754-759, containing Ala at P1', and two further peptides PGGAAG and PGGGAG are modeled and docked into the MMP-7 catalytic site. The binding site was defined on the zinc ion; products: (not stated) [Heinz 2011]; (7-methoxycoumarin-4-yl)-acetyl-Pro-Leu-Gly-Leu-[N-(2,4-dinitrophenyl)-L-2,3-diaminopropionyl]-L-Ala-L-Arg amide + H2O -> ? [Muta 2010, Miyake 2011]; (7-methoxycoumarin-4-yl)acetyl-LPro-L-Leu-Gly-L-Leu-[N3-(2,4-dinitrophenyl)-L-2,3-diaminopropionyl]-L-Ala-L-Arg-NH2 + H2O -> ? [Muta 2011]; (7-methoxycoumarin-4-yl)-acetyl-Pro-Leu-Gly-Leu-[N-(2,4-dinitrophenyl)-L-2,3-diaminopropionyl]-Ala-Arg amide + H2O -> ? [Yamamoto 2010]; Fibronectin + H2O -> ? (pericellular substrate) [Yamamoto 2010]; kappa-casein + H2O -> ? [Yamamoto 2010, Yamamoto 2014]; laminin-332 + H2O -> ? (product: analysis of peptide fragment degradation products) [Yamamoto 2010]; immunohistochemic analysis of peptide fragment degradation products [Yamamoto 2010]; (7-methoxycoumarin-4-yl)-acetyl-L-Pro-L-Leu-Gly-L-Leu-[N3-(2,4-dinitrophenyl)-L-2,3-diaminopropionyl]-L-Ala-L-Arg-NH2 + H2O -> (7-methoxycoumarin-4-yl)-acetyl-L-Pro-L-Leu-Gly + L-Leu-[N3-(2,4-dinitrophenyl)-L-2,3-diaminopropionyl]-L-Ala-L-Arg-NH2 [Samukange 2014]; fibronecin + H2O -> ? (pericellular proteolysis) [Yamamoto 2014]; laminin-332 + H2O -> ? (pericellular proteolysis) [Yamamoto 2014]; cholesterol sulfate modulates the substrate preference of the enzyme, thereby regulating its pericellular proteolytic action [Yamamoto 2014]
Substrates and products in Homo sapiens: perlecan + H2O -> ? (high activity, the enzyme produces discrete perlecan fragments corresponding to an origin in immunoglobulin repeat region domain IV, the enzyme cleaves every subpart of recombinantly generated perlecan domain IV. Identification and characterization of perlecan Dm IV-3 sites of cleavage by enzyme MMP-7, overview) [Grindel 2014]; hepatocyte growth factor activator inhibitor type 1 + H2O -> ? (membrane-bound, biotinylated Kunitz-type inhibitor HAI-1) [Ishikawa 2017]; MMP-7 is an endopeptidase that degrades a broad range of substrates [Fu 2019]; Mca-Pro-Leu-Gly-Leu-Dpa-Ala-Arg-NH2 + H2O -> ? [Li 2015]; (7-methoxycoumarin-4-yl)acetyl-Pro-Leu-Gly-Leu-N-3(2,4-dinitrophenyl)-L-2,3-diaminopropionyl-Ala-Arg-NH2 + H2O -> (7-methoxycoumarin-4-yl)acetyl-Pro-Leu-Gly + Leu-N-3(2,4-dinitrophenyl)-L-2,3-diaminopropionyl-Ala-Arg-NH2 [Jang 2019]
Metals and ions in Homo sapiens: Zinc (required) [Browner 1995]; Zinc (contains 1 zinc atom per molecule which is essential for catalytic acivity) [Crabbe 1992]; Zinc (two metal binding sites at which zinc is bound firmly and possibly a third site at which it is bound weakly) [Soler 1995]; Zinc (zinc per mol of protein: slightly greater than 2) [Soler 1995]; Zn2+ (zinc protease) [Cha 1997]; Ca2+ (contains a zinc ion essential for enzyme activity as well as a second zinc ion necessary for enzyme stability) [Inouye 2000]; Na+ (activity is increased by adding NaCl, doubled with 3 M) [Inouye 2000]; Zn2+ (contains 2 calcium ions essential for enzyme stability) [Inouye 2000]; Na+ (adding of NaCl increases activity) [Oneda 2000]; Zn2+ [Cheng 2000, Miyamoto 2007]; Ca2+ [Remy 2006, Miyamoto 2007, Park 2010]; Zn2+ (MMP-7 is a zinc-dependent endoproteinase) [Berton 2007]; Zn2+ (a zinc-dependent endopeptidase) [Szklarczyk 2007]; Zn2+ (matrix metalloproteinases are zinc-dependent neutral endopeptidases) [Luukkaa 2009]; Zn2+ (dependent on) [Zeldich 2010]; Zn2+ zinc-dependent [Heinz 2011]; Zn2+ (the inactive pre-proenzyme is cleaved to the pro-peptide, which is then activated when the propeptide residue Cys70 binds to the active site Zn2+) [Muta 2010]; NaCl (wild-type and Y219F mutant MMP-7 activity is enhanced with increasing concentration of NaCl, activation by 550% and 850% at 4 M NaCl, respectively) [Muta 2011]; Zn2+ (MMP-7 is a zinc metalloprotease. The stabilizing protein/zinc-bound water molecules might be the ionizable group responsible for pKe2 inb MMP-7) [Muta 2011]; metalloprotease [Yamamoto 2010]; Zn2+ (a zinc metalloprotease) [Huang 2014]; Zn2+ (a zinc metalloproteinase) [Xiao 2016, Ishikawa 2017, Jang 2019]; metal ions are required for the MMP-7-induced cell aggregation [Ishikawa 2017]; Zn2+ (a zinc-dependent metalloproteinase) [Fu 2019, Garalla 2018, Li 2015, Prior 2015]; Zn2+ (metalloproteinase) [Nukuda 2015]; Ca2+ (required) [Garalla 2018, Li 2015, Jang 2019]
Activators (+) in Homo sapiens: plasmin [Bini 1999]; SDS [Windsor 1997]; Trypsin [Windsor 1997]; binding of matrilysin-1 to epithelial cells via cholesterol sulfate, protamine or heparin promotes its activity and renders the enzyme resistant to TIMP-2, overview [Berton 2007]; estrogen stimulates activation of the pro-MMP-7 intracellularly in the Golgi apparatus and augments secretion of the activated MMP-7 form, steady-state levels of MMP-7 mRNA and protein are not affected by estrogen, monensin, but not tunicamycin and brefeldin-A, blocks estrogen effects, overview, estrogen increases co-immunoreactivity of MMP-7 with synaptosomal-associated protein of 25 kDa in apical membranes, bafilomycin A1 inhibits activation of MMP-7 [Gorodeski 2007]; infections with Helicobacter pylori increases MMP-7 expression in the stomach epithelium, overview [McCaig 2006]; angiogenesis and apoptosis do not influence MMP-7 expression in lung cancer cells, overview [Liu 2007]; Brij-35 (activates MMP-7 in a broad concentration range, but inhibits at high concentration) [Park 2010]; Fas ligand (treatment with Fas ligand, Fas-L, increases levels of active MMP-7 by 80%) [Williams 2010]; syndecan-2 (enhances both expression and secretion of MMP-7, directly interacts with pro-MMP-7, and potentiates the enzymatic activity of pro-MMP-7 by activating its processing into the active MMP-7. Syndecan-2 functions as a docking receptor for pro-MMP-7 in colon cancer cells, overview) [Ryu 2009]; Cholesterol sulfate (selectively alters substrate preference of matrix metalloproteinase-7 and promotes degradations of pericellular laminin-332 and fibronectin. Degradation of laminin-332 (laminin-5) catalyzed by MMP-7 is accelerated dramatically in the presence of cholesterol sulfate, whereas the sulfated lipid inhibits the degradation of casein catalyzed by the protease. Cholesterol sulfate facilitates the proteolyses by cross-linking MMP-7 to its substrates, mechanism, overview) [Yamamoto 2010]; cholesterol, dehydroepiandrosterone sulfate, and heparin do not affect MMP-7-catalyzed degradations of fibronactin and laminin-332 [Yamamoto 2010]; heparin (porcine intestinal heparin, increases activity by decreasing the Km value, increases the enzyme's thermostability) [Samukange 2014]; the enzyme bound to cell surface sulfatide or cholesterol sulfate cleaves specific cell surface proteins and releases similar fragments, whereas the cleavage is not stimulated by cell surface cardiolipin-bound enzyme [Yamamoto 2014]
Inhibitors (-) in Homo sapiens: Hydroxamate [Browner 1995]; examination of inhibitor-enzyme complexes emphasizes the dominant role the zinc-coordination group plays in determining the relative potencies of their inhibitors [Browner 1995]; Sulfodiimine [Browner 1995]; 1,10-phenanthroline [Crabbe 1992, Mochizuki 2004, Almendro 2009]; Tissue inhibitor of metalloproteinase-1 [Crabbe 1992]; dimethyl sulfoxide (competitive inhibition) [Oneda 2000]; no inhibition with phosphoramidon [Oneda 2001]; R-94138 [Oneda 2001]; thiorphan [Oneda 2001]; Zincov [Oneda 2001]; (-)-catechin-3-gallate [Oneda 2003]; (-)-epicatechin-3-gallate [Oneda 2003]; (-)-epigallo-3-catechin gallate [Oneda 2003]; (-)-gallocatechin-3-gallate [Oneda 2003]; green tea catechin [Oneda 2003]; ZnCl2 [Oneda 2003]; 1-(4-methoxyphenyl)sulfonyl-4-(tert-butoxycarbonyl)-piperazine-2-carboxylic acid [Cheng 2000]; methyl 1-(4-methoxyphenyl)sulfonyl-4-(N-methyl-N-hexylaminocarbonyl)piperazine-2-carboxylate [Cheng 2000]; methyl 1-(4-methoxyphenyl)sulfonyl-4-(tert-butoxycarbonyl)piperazine-2-carboxylate [Cheng 2000]; methyl 1-(4-methoxyphenyl)sulfonyl-4-acetylpiperazine-2-carboxylate [Cheng 2000]; methyl 1-(4-methoxyphenyl)sulfonyl-4-amidopiperazine-2-carboxylate [Cheng 2000]; methyl 1-(4-methoxyphenyl)sulfonyl-4-cyclohexanecarbonylpiperazine-2-carboxylate [Cheng 2000]; methyl 1-(4-methoxyphenyl)sulfonyl-4-methylpiperazine-2-carboxylate [Cheng 2000]; methyl 1-(4-methoxyphenyl)sulfonyl-4-methylsulfonylpiperazine-2-carboxylate [Cheng 2000]; methyl 1-(4-methoxyphenyl)sulfonylpiperazine-2-carboxylate hydrochloride [Cheng 2000]; methyl 4-[4-(4-bromophenyl)thiazol-2-yl]-1-(4-methoxyphenyl)sulfonylpiperazine-2-carboxylate [Cheng 2000]; N-alkylpiperazine [Cheng 2000]; N-hydroxy-1,4-bis(4-methoxyphenylsulfonyl)piperazine-2-carboxamide [Cheng 2000]; N-hydroxy-1-(4-bromophenyl)sulfonyl-4-(N-methyl-N-hexylaminocarbonyl)piperazine-2-carboxamide [Cheng 2000]; N-hydroxy-1-(4-bromophenyl)sulfonyl-4-(S)-(2-hydroxy-3-methyl-1-oxobutyl)piperazine-2-carboxamide [Cheng 2000]; N-hydroxy-1-(4-bromophenyl)sulfonyl-4-[N-bis(2-methoxyethyl)aminocarbonyl]piperazine-2-carboxamide [Cheng 2000]; N-hydroxy-1-(4-methoxyphenyl)sulfonyl-4-(1-oxohexyl)piperazine-2-carboxamide [Cheng 2000]; N-hydroxy-1-(4-methoxyphenyl)sulfonyl-4-(2-phenylethylaminocarbonyl)piperazine-2-carboxamide [Cheng 2000]; N-hydroxy-1-(4-methoxyphenyl)sulfonyl-4-(3-ethoxy-1-propoxycarbonyl)piperazine-2-carboxamide [Cheng 2000]; N-hydroxy-1-(4-methoxyphenyl)sulfonyl-4-(3-methoxyphenylaminocarbonyl)piperazine-2-carboxamide [Cheng 2000]
Inhibitors (-) in Homo sapiens: N-hydroxy-1-(4-methoxyphenyl)sulfonyl-4-(3-pyridinylmethoxycarbonyl)piperazine-2-carboxamide [Cheng 2000]; N-hydroxy-1-(4-methoxyphenyl)sulfonyl-4-(4-biphenylcarbonyl)piperazine-2-carboxamide [Cheng 2000]; N-hydroxy-1-(4-methoxyphenyl)sulfonyl-4-(4-methyl-1,2,3-thiadiazole-5-carbonyl)piperazine-2-carboxamide [Cheng 2000]; N-hydroxy-1-(4-methoxyphenyl)sulfonyl-4-(4-morpholinylcarbonyl)piperazine-2-carboxamide [Cheng 2000]; N-hydroxy-1-(4-methoxyphenyl)sulfonyl-4-(5-methyl-3-phenylisoxazole-4-carbonyl)piperazine-2-carboxamide [Cheng 2000]; N-hydroxy-1-(4-methoxyphenyl)sulfonyl-4-(isoxazole-5-carbonyl)piperazine-2-carboxamide [Cheng 2000]; N-hydroxy-1-(4-methoxyphenyl)sulfonyl-4-(n-hexyl)piperazine-2-carboxamide [Cheng 2000]; N-hydroxy-1-(4-methoxyphenyl)sulfonyl-4-(n-hexylaminocarbonyl)piperazine-2-carboxamide [Cheng 2000]; N-hydroxy-1-(4-methoxyphenyl)sulfonyl-4-(N-methyl-N-hexylaminocarbonyl)piperazine-2-carboxamide [Cheng 2000]; N-hydroxy-1-(4-methoxyphenyl)sulfonyl-4-(N-methyl-N-phenylmethylaminocarbonyl)piperazine-2-carboxamide [Cheng 2000]; N-hydroxy-1-(4-methoxyphenyl)sulfonyl-4-(N-methylpiperazine-1N-carbonyl)piperazine-2-carboxamide hydrochloride [Cheng 2000]; N-hydroxy-1-(4-methoxyphenyl)sulfonyl-4-(N-propyl-N-cyclopropylmethyl aminocarbonyl)piperazine-2-carboxamide [Cheng 2000]; N-hydroxy-1-(4-methoxyphenyl)sulfonyl-4-(tert-butoxycarbonyl)piperazine-2-carboxamide [Cheng 2000]; N-hydroxy-1-(4-methoxyphenyl)sulfonyl-4-acetylpiperazine-2-carboxamide [Cheng 2000]; N-hydroxy-1-(4-methoxyphenyl)sulfonyl-4-amidopiperazine-2-carboxamide [Cheng 2000]; N-hydroxy-1-(4-methoxyphenyl)sulfonyl-4-benzoylpiperazine-2-carboxamide [Cheng 2000]; N-hydroxy-1-(4-methoxyphenyl)sulfonyl-4-benzylcarbamoylpiperazine-2-carboxamide [Cheng 2000]; N-hydroxy-1-(4-methoxyphenyl)sulfonyl-4-benzyloxycarbonylpiperazine-2-carboxamide [Cheng 2000]; N-hydroxy-1-(4-methoxyphenyl)sulfonyl-4-benzylthiocarbamoylpiperazine-2-carboxamide [Cheng 2000]; N-hydroxy-1-(4-methoxyphenyl)sulfonyl-4-cyclohexanecarbonylpiperazine-2-carboxamide [Cheng 2000]; N-hydroxy-1-(4-methoxyphenyl)sulfonyl-4-furoylpiperazine-2-carboxamide [Cheng 2000]; N-hydroxy-1-(4-methoxyphenyl)sulfonyl-4-methylpiperazine-2-carboxamide [Cheng 2000]; N-hydroxy-1-(4-methoxyphenyl)sulfonyl-4-nicotinoylpiperazine-2-carboxamide hydrochloride [Cheng 2000]; N-hydroxy-1-(4-methoxyphenyl)sulfonyl-4-phenoxyacetylpiperazine-2-carboxamide [Cheng 2000]; N-hydroxy-1-(4-methoxyphenyl)sulfonyl-4-phenylmethylpiperazine-2-carboxamide [Cheng 2000]
Inhibitors (-) in Homo sapiens: N-hydroxy-1-(4-methoxyphenyl)sulfonyl-4-thiophenecarbonylpiperazine-2-carboxamide [Cheng 2000]; N-hydroxy-1-(4-methoxyphenyl)sulfonyl-4-[(3,5-dimethyl-4-isoxazolyl)sulfonyl]piperazine-2-carboxamide [Cheng 2000]; N-hydroxy-1-(4-methoxyphenyl)sulfonyl-4-[(hexahydro-1H-azepin-1-yl)carbonyl]piperazine-2-carboxamide [Cheng 2000]; N-hydroxy-1-(4-methoxyphenyl)sulfonyl-4-[2-amino-4-methyl-5-thiazolylsulfonyl]piperazine-2-carboxamide [Cheng 2000]; N-hydroxy-1-(4-methoxyphenyl)sulfonylpiperazine-2-carboxamide [Cheng 2000]; N-hydroxy-4-[4-(4-bromophenyl)thiazol-2-yl]-1-(4-methoxyphenyl)sulfonylpiperazine-2-carboxamide [Cheng 2000]; EDTA [Mochizuki 2004, Hung 2009]; KB-R7785 [Mochizuki 2004]; TIMP-3 (tissue inhibitor of metalloproteinases-3) [Mochizuki 2004]; TIMP-4 (tissue inhibitor of metalloproteinases-4) [Mochizuki 2004]; 1-butanol [Muta 2004a]; 2-butanol [Muta 2004a]; 2-methyl-1-propanol [Muta 2004a]; 2-methyl-2-butanol [Muta 2004a]; 2-Methyl-2-propanol [Muta 2004a]; (-)-5-hydroxypluviatolide (50% inhibition at 0.05 mM) [Muta 2004b]; (-)-haplomyrfolin (50% inhibition at 0.1 mM) [Muta 2004b]; (-)-hinokinin (50% inhibition at 0.1 mM) [Muta 2004b]; (-)-thujaplicatin-d3 (50% inhibition at 0.08 mM) [Muta 2004b]; for lignans, dibenzylbutyryrolactone structure is essential for inhibitory effect [Muta 2004b]; TIMP-1 (i.e. type 1 tissue inhibitor of MMPs, is elevated in colorectal tumor tissue compared to healthy mucosa) [Gershtein 2007]; MMPI-II (a small synthetic inhibitor of 514 Da) [Berton 2007]; TIMP-2 [Berton 2007, Dunn 2009]; estrogen acidification of the luminal solution tends to alkalinize exocytotic vesicles and may lead to decreased activation of the MMP-7 [Gorodeski 2007]; MMP-7 interacts with anionic, cationic and neutral lipid membranes, while the catalytic activity of the enzyme remains unaffected upon binding to neutral and negatively charged membranes, it is drastically impaired upon binding to the positively charged membranes, overview [Ganguly 2007]; angiogenesis and apoptosis do not influence MMP-7 expression in lung cancer cells, overview [Liu 2007]; marimastat [Sier 2008, Liu 2013]; TIMP-1 (expression and activity of MMP-7 in fetal membranes during premature rupture of membranes is increased, while the TIMP-1 level is reduced, immunohistochemic analysis, overview) [Nishihara 2008]; GM6001 [Dunn 2009]; inhibition of hyaluronan synthases HAS2 and HAS3 highly decreases MMP-7 expression and activity in SW620 cells [Dunn 2009]
Inhibitors (-) in Homo sapiens: Brij-35 (activates MMP-7 in a broad concentration range, but inhibits at high concentration) [Park 2010]; batimastat (i.e. BB-94, BB-94 significantly reduces the amount of N-cadherin fragment produced in response to Fas-L) [Williams 2010]; MMP-7 knockout or inhibition retards cleavage of N-cadherin and vascular smooth muscle cell apoptosis, overview [Williams 2010]; andrographolide (a diterpenoid lactone isolated from a traditional herbal medicine Andrographis paniculata, downregulates MMP-7 in colorectal carcinoma LoVo cells leading to inhibition of cell migration and invasion, overview) [Shi 2009]; TIMP-1 (tissue inhibitor of metalloprotease-1) [Anand 2009]; o-phenanthroline [Hung 2009]; TIMP-1 (no apparent regulation of the expression of TIMP-1 by either tumor necrosis factor or enamel matrix derivative) [Zeldich 2010]; TIMP-3 (is induced by enamel matrix derivative) [Zeldich 2010]; fibronectin 1 (fibronectin 1, interacts with MMP-7) [Ansell 2009]; TIMP3 (tissue inhibitor of metalloproteinase-3, interacts with MMP-7) [Ansell 2009]; GM6001 (a broad-spectrum MMP inhibitor) [Choi 2012]; (-)-catechin-3-gallate (inhibition is un affected by presence of 10 mM CaCl2) [Miyake 2011]; (-)-epicatechin-3-gallate (inhibition is un affected by presence of 10 mM CaCl2) [Miyake 2011]; (-)-epigallocatechin-3-gallate (inhibitory effect is increased on presence of 10 mM CaCl2, no interaction with Cl-) [Miyake 2011]; (-)-gallocatechin-3-gallate (inhibitory effect is increased on presence of 10 mM CaCl2, no interaction with Cl-) [Miyake 2011]; green tea catechins inhibit MMP-7 competitively and the galloyl group is essential, differences result from the B-ring, mechanism of inhibition [Miyake 2011]; N-{(2R)-2-[2-(hydroxyamino)-2-oxoethyl]-4-methylpentanoyl}-3-(naphthalen-2-yl)-L-alanyl-N-(2-aminoethyl)-L-alaninamide (i.e. TAPI-1, a hydroxamate-based metalloproteinase inhibitor) [Yamamoto 2010]; Cholesterol sulfate (non-competitive inhibition, decreases the enzyme's thermostability, inhibition mechanism, overview) [Samukange 2014]; (4-phenyl-1,4-dihydropyridine-3,5-diyl)dimethanol [Liu 2013]; 3,9-di(4-methoxylphenyl)-6,12-diphenyl-3,9-diazahexacyclo[6.4.0.02,7.04,11.05,10]dodecane-1,5,7,11-tetracarboxylate [Liu 2013]; 3,9-di(4-methylphenyl)-6,12-diphenyl-3,9-diazahexacyclo[6.4.0.02,7.04,11.05,10]dodecane-1,5,7,11-tetracarboxylate [Liu 2013]; 3,9-dibenzyl-1,5,7,11-tetrahydroxymethyl-6,12-di(2,3,4-trimethoxylphenyl)-3,9-diazahexacyclo[6.4.0.02,7.04,11.05,10]dodecane [Liu 2013]
Inhibitors (-) in Homo sapiens: 3,9-dibenzyl-1,5,7,11-tetrahydroxymethyl-6,12-di(2,4,5-trimethoxylphenyl)-3,9-diazahexacyclo[6.4.0.02,7.04,11.05,10]dodecane [Liu 2013]; 3,9-dibenzyl-1,5,7,11-tetrahydroxymethyl-6,12-di(2,4-dimethoxylphenyl)-3,9-diazahexacyclo[6.4.0.02,7.04,11.05,10]dodecane [Liu 2013]; 3,9-dibenzyl-1,5,7,11-tetrahydroxymethyl-6,12-di(4-hydroxyphenyl)-3,9-diazahexacyclo[6.4.0.02,7.04,11.05,10]dodecane [Liu 2013]; 3,9-dibenzyl-6,12-di(2,3,4-trimethoxylphenyl)-3,9-diazahexacyclo[6.4.0.02,7.04,11.05,10]dodecane-1,5,7,11-tetracarboxylate [Liu 2013]; 3,9-dibenzyl-6,12-di(2,4,5-trimethoxylphenyl)-3,9-diazahexacyclo[6.4.0.02,7.04,11.05,10]dodecane-1,5,7,11-tetracarboxylate [Liu 2013]; 3,9-dibenzyl-6,12-di(2,4-dimethoxylphenyl)-3,9-diazahexacyclo[6.4.0.02,7.04,11.05,10]dodecane-1,5,7,11-tetracarboxylate [Liu 2013]; 3,9-dibenzyl-6,12-di(3,4,5-trimethoxylphenyl)-3,9-diazahexacyclo[6.4.0.02,7.04,11.05,10]dodecane-1,5,7,11-tetracarboxylate [Liu 2013]; 3,9-dibenzyl-6,12-di(4-hydroxyphenyl)-3,9-diazahexacyclo[6.4.0.02,7.04,11.05,10]dodecane-1,5,7,11-tetracarboxylate [Liu 2013]; 3,9-dibenzyl-6,12-di(4-methoxylphenyl)-3,9-diazahexacyclo[6.4.0.02,7.04,11.05,10]dodecane-1,5,7,11-tetracarboxylate [Liu 2013]; 3,9-dibenzyl-6,12-diphenyl-3,9-diazahexacyclo[6.4.0.02,7.04,11.05,10]dodecane-1,5,7,11-tetracarboxylate [Liu 2013]; 3,9-diphenyl-6,12-di(4-fluoridephenyl)-3,9-diazahexacyclo[6.4.0.02,7.04,11.05,10]dodecane-1,5,7,11-tetracarboxylate [Liu 2013]; 3,9-diphenyl-6,12-di(4-hydroxyphenyl)-3,9-diazahexacyclo[6.4.0.02,7.04,11.05,10]dodecane-1,5,7,11-tetracarboxylate [Liu 2013]; 3,9-diphenyl-6,12-di(4-methoxylphenyl)-3,9-diazahexacyclo[6.4.0.02,7.04,11.05,10]dodecane-1,5,7,11-tetracarboxylate [Liu 2013]; 3,9-diphenyl-6,12-di(4-methylphenyl)-3,9-diazahexacyclo[6.4.0.02,7.04,11.05,10]dodecane-1,5,7,11-tetracarboxylate [Liu 2013]; 3,9-diphenyl-6,12-diphenyl-3,9-diazahexacyclo[6.4.0.02,7.04,11.05,10]dodecane-1,5,7,11-tetracarboxylate [Liu 2013]; 3.9-diphenyl-6,12-di(3,4,5-trimethoxylphenyl)-3,9-diazahexacyclo[6.4.0.02,7.04,11.05,10]dodecane-1,5,7,11-tetracarboxylate [Liu 2013]; 6,12-di(2,3,4-trimethoxylphenyl)-3,9-diazahexacyclo[6.4.0.02,7.04,11.05,10]dodecane-1,5,7,11-tetracarboxylate [Liu 2013]; 6,12-di(2,4,5-trimethoxylphenyl)-3,9-diazahexacyclo[6.4.0.02,7.04,11.05,10]dodecane-1,5,7,11-tetracarboxylate [Liu 2013]; 6,12-di(2,4-dimethoxylphenyl)-3,9-diazahexacyclo[6.4.0.02,7.04,11.05,10]dodecane-1,5,7,11-tetracarboxylate [Liu 2013]; 6,12-di(3,4,5-trimethoxylphenyl)-3,9-diazahexacyclo[6.4.0.02,7.04,11.05,10]dodecane-1,5,7,11-tetracarboxylate [Liu 2013]
Inhibitors (-) in Homo sapiens: 6,12-di(4-hydroxyphenyl)-3,9-diazahexacyclo[6.4.0.02,7.04,11.05,10]dodecane-1,5,7,11-tetracarboxylate [Liu 2013]; 6,12-di(4-methoxylphenyl)-3,9-diazahexacyclo[6.4.0.02,7.04,11.05,10]dodecane-1,5,7,11-tetracarboxylate [Liu 2013]; 6,12-diphenyl-3,9-diazahexacyclo[6.4.0.02,7.04,11.05,10]dodecane-1,5,7,11-tetracarboxylate [Liu 2013]; Ag-3340 [Liu 2013]; diethyl 1-phenoxy-4-(4-propylphenyl)-1,4-dihydropyridine-3,5-dicarboxylate [Liu 2013]; diethyl 4-(2-methoxyphenyl)-1,4-dihydropyridine-3,5-dicarboxylate [Liu 2013]; diethyl 4-(2-nitrophenyl)-1,4-dihydropyridine-3,5-dicarboxylate [Liu 2013]; diethyl 4-(3-methoxyphenyl)-1,4-dihydropyridine-3,5-dicarboxylate [Liu 2013]; diethyl 4-(3-nitrophenyl)-1,4-dihydropyridine-3,5-dicarboxylate [Liu 2013]; diethyl 4-(4-methylphenyl)-1,4-dihydropyridine-3,5-dicarboxylate [Liu 2013]; diethyl 4-(4-nitrophenyl)-1,4-dihydropyridine-3,5-dicarboxylate [Liu 2013]; diethyl 4-(4-nitrophenyl)-1-phenoxy-1,4-dihydropyridine-3,5-dicarboxylate [Liu 2013]; diethyl 4-(4-propylphenyl)-1,4-dihydropyridine-3,5-dicarboxylate [Liu 2013]; diethyl 4-[4-(5-methoxypentyl)phenyl]-1,4-dihydropyridine-3,5-dicarboxylate [Liu 2013]; diethyl 4-[4-(5-methoxypentyl)phenyl]-1-phenoxy-1,4-dihydropyridine-3,5-dicarboxylate [Liu 2013]; design, synthesis and biological evaluation of 3,9-diazatetraasteranes as matrilysin inhibitors, molceular docking and simulations, overview. Common interaction mechanism of 3,9-diazatetraasteranes with the catalytic site of matrilysin [Liu 2013]; N-[3-[3,5-bis(hydroxymethyl)-1,4-dihydropyridin-4-yl]phenyl]acetamide [Liu 2013]; N-[3-[3,5-bis(hydroxymethyl)-1-phenoxy-1,4-dihydropyridin-4-yl]phenyl]acetamide [Liu 2013]; RRS269 [Liu 2013]; [4-(2,4-dimethoxyphenyl)-1-phenoxy-1,4-dihydropyridine-3,5-diyl]dimethanol [Liu 2013]; [4-(3,4,5-trimethoxyphenyl)-1,4-dihydropyridine-3,5-diyl]dimethanol [Liu 2013]; [4-(4-methoxyphenyl)-1,4-dihydropyridine-3,5-diyl]dimethanol [Liu 2013]; [4-(4-nitrophenyl)-1,4-dihydropyridine-3,5-diyl]dimethanol [Liu 2013]; [4-(4-propylphenyl)-1,4-dihydropyridine-3,5-diyl]dimethanol [Liu 2013]; cardiolipin (associates with the enzyme at the cell surface and inhibits by 92%) [Yamamoto 2014]; Cholesterol sulfate (associates with the enzyme st the cell surface and modulates the substrate preference of the enzyme, 20% inhibition) [Yamamoto 2014]; the internal four residues Ile29, Arg33, Arg51 and Trp55 of MMP-7 are important for binding of inhibitory acidic lipids, overview [Yamamoto 2014]

References:
[Browner 1995] Browner, M.F.; Smith, W.W.; Castelhano, A.L. Matrilysin-inhibitor complexes: common themes among metalloproteases (1995), Biochemistry, 34, 6602-6610.
[Crabbe 1992] Crabbe, T.; Willenbrock, F.; Eaton, D.; Hynds, P.; Carne, A.F.; Murphy, G.; Docherty, A.J.P. Biochemical characterization of matrilysin. Activation conforms to the stepwise mechanisms proposed for other matrix metalloproteinases (1992), Biochemistry, 31, 8500-8507.
[Soler 1995] Soler, D.; Nomizu, T.; Brown, W.E.; Shibata, Y.; Auld, D.S. Matrilysin: expression, purification, and characterization (1995), J. Protein Chem., 14, 511-520.
[Bini 1999] Bini, A.; Wu, D.; Schnuer, J.; Kudryk, B.J. Characterization of stromelysin 1 (MMP-3), matrilysin (MMP-7), and membrane type 1 matrix metalloproteinase (MT1-MMP) derived fibrin(ogen) fragments D-dimer and D-like monomer: NH2-terminal sequences of late-stage digest fragments (1999), Biochemistry, 38, 13928-13936.
[Cha 1997] Cha, J.; Auld, D.S. Site-directed mutagenesis of the active site glutamate in human matrilysin: Investigation of its role in catalysis (1997), Biochemistry, 36, 16019-16024.
[Windsor 1997] Windsor, L.J.; Steele, D.L.; LeBlanc, S.B.; Taylor, K.B. Catalytic domain comparisons of human fibroblast-type collagenase, stromelysin-1, and matrilysin (1997), Biochim. Biophys. Acta, 1334, 261-272.
[Inouye 2000] Inouye, K.; Tanaka, H.; Oneda, H. States of tryptophyl residues and stability of recombinant human matrix metalloproteinase 7 (matrilysin) as examined by fluorescence (2000), J. Biochem., 128, 363-369.
[Oneda 2000] Oneda, H.; Inouye, K. Effects of dimethyl sulfoxide, temperature, and sodium chloride on the activity of human matrix metalloproteinase 7 (matrilysin) (2000), J. Biochem., 128, 785-791.
[Oneda 2001] Oneda, H.; Inouye, K. Interactions of human matrix metalloproteinase 7 (matrilysin) with the inhibitors thiorphan and R-94138 (2001), J. Biochem., 129, 429-435.
[Oneda 2003] Oneda, H.; Shiihara, M.; Inouye, K. Inhibitory effects of green tea catechins on the activity of human matrix metalloproteinase 7 (Matrilysin) (2003), J. Biochem., 133, 571-576.
[Cheng 2000] Cheng, M.; De, B.; Pikul, S.; Almstead, N.G.; Natchus, M.G.; Anastasio, M.V.; McPhail, S.J.; Snider, C.E.; Taiwo, Y.O.; Chen, L.; Dunaway, C.M.; Gu, F.; Dowty, M.E.; Mieling, G.E.; Janusz, M.J.; Wang-Weigand, S. Design and synthesis of piperazine-based matrix metalloproteinase inhibitors (2000), J. Med. Chem., 43, 369-380.
[Mochizuki 2004] Mochizuki, S.; Shimoda, M.; Shiomi, T.; Fujii, Y.; Okada, Y. ADAM28 is activated by MMP-7 (matrilysin-1) and cleaves insulin-like growth factor binding protein-3 (2004), Biochem. Biophys. Res. Commun., 315, 79-84.
[Muta 2004a] Muta, Y.; Oneda, H.; Inouye, K. Inhibitory effects of alcohols on the activity of human matrix metalloproteinase 7 (matrilysin) (2004), Biosci. Biotechnol. Biochem., 68, 2649-2652.
[Muta 2004b] Muta, Y.; Oyama, S.; Umezawa, T.; Shimada, M.; Inouye, K. Inhibitory effects of lignans on the activity of human matrix metalloproteinase 7 (matrilysin) (2004), J. Agric. Food Chem., 52, 5888-5894.
[Gershtein 2007] Gershtein, E.S.; Korotkova, E.A.; Shcherbakov, A.M.; Prorokov, V.V.; Golovkov, D.A.; Kushlinskii, N.E. Matrix metalloproteinases 7 and 9 and their types 1 and 4 tissue inhibitors in tumors and plasma of patients with colorectal cancer (2007), Bull. Exp. Biol. Med., 143, 459-462.
[Remy 2006] Remy, L.; Trespeuch, C.; Bachy, S.; Scoazec, J.Y.; Rousselle, P. Matrilysin 1 influences colon carcinoma cell migration by cleavage of the laminin-5 beta3 chain (2006), Cancer Res., 66, 11228-11237.
[Miyamoto 2007] Miyamoto, S.; Nakamura, M.; Yano, K.; Ishii, G.; Hasebe, T.; Endoh, Y.; Sangai, T.; Maeda, H.; Shi-Chuang, Z.; Chiba, T.; Ochiai, A. Matrix metalloproteinase-7 triggers the matricrine action of insulin-like growth factor-II via proteinase activity on insulin-like growth factor binding protein 2 in the extracellular matrix (2007), Cancer Sci., 98, 685-691.
[Berton 2007] Berton, A.; Selvais, C.; Lemoine, P.; Henriet, P.; Courtoy, P.J.; Marbaix, E.; Emonard, H. Binding of matrilysin-1 to human epithelial cells promotes its activity (2007), Cell. Mol. Life Sci., 64, 610-620.
[Gorodeski 2007] Gorodeski, G.I. Estrogen decrease in tight junctional resistance involves matrix-metalloproteinase-7-mediated remodeling of occludin (2007), Endocrinology, 148, 218-231.
[Ganguly 2007] Ganguly, B.; Banerjee, J.; Elegbede, A.I.; Klocke, D.J.; Mallik, S.; Srivastava, D.K. Intrinsic selectivity in binding of matrix metalloproteinase-7 to differently charged lipid membranes (2007), FEBS Lett., 581, 5723-5726.
[McCaig 2006] McCaig, C.; Duval, C.; Hemers, E.; Steele, I.; Pritchard, D.M.; Przemeck, S.; Dimaline, R.; Ahmed, S.; Bodger, K.; Kerrigan, D.D.; Wang, T.C.; Dockray, G.J.; Varro, A. The role of matrix metalloproteinase-7 in redefining the gastric microenvironment in response to Helicobacter pylori (2006), Gastroenterology, 130, 1754-1763.
[Liu 2007] Liu, D.; Nakano, J.; Ishikawa, S.; Yokomise, H.; Ueno, M.; Kadota, K.; Urushihara, M.; Huang, C.L. Overexpression of matrix metalloproteinase-7 (MMP-7) correlates with tumor proliferation, and a poor prognosis in non-small cell lung cancer (2007), Lung Cancer, 58, 384-391.
[Sier 2008] Sier, C.F.; Hawinkels, L.J.; Zijlmans, H.J.; Zuidwijk, K.; de Jonge-Muller, E.S.; Ferreira, V.; Hanemaaijer, R.; Mulder-Stapel, A.A.; Kenter, G.G.; Verspaget, H.W.; Gorter, A. Endothelium specific matrilysin (MMP-7) expression in human cancers (2008), Matrix Biol., 27, 267-271.
[Szklarczyk 2007] Szklarczyk, A.; Conant, K.; Owens, D.F.; Ravin, R.; McKay, R.D.; Gerfen, C. Matrix metalloproteinase-7 modulates synaptic vesicle recycling and induces atrophy of neuronal synapses (2007), Neuroscience, 149, 87-98.
[Nishihara 2008] Nishihara, S.; Someya, A.; Yonemoto, H.; Ota, A.; Itoh, S.; Nagaoka, I.; Takeda, S. Evaluation of the expression and enzyme activity of matrix metalloproteinase-7 in fetal membranes during premature rupture of membranes at term in humans (2008), Reprod. Sci., 15, 156-165.
[Dunn 2009] Dunn, K.M.; Lee, P.K.; Wilson, C.M.; Iida, J.; Wasiluk, K.R.; Hugger, M.; McCarthy, J.B. Inhibition of hyaluronan synthases decreases matrix metalloproteinase-7 (MMP-7) expression and activity (2009), Surgery, 145, 322-329.
[Park 2010] Park, H.I.; Lee, S.; Ullah, A.; Cao, Q.; Sang, Q.X. Effects of detergents on catalytic activity of human endometase/matrilysin 2, a putative cancer biomarker (2010), Anal. Biochem., 396, 262-268.
[Williams 2010] Williams, H.; Johnson, J.L.; Jackson, C.L.; White, S.J.; George, S.J. MMP-7 mediates cleavage of N-cadherin and promotes smooth muscle cell apoptosis (2010), Cardiovasc. Res., 87, 137-146.
[Shi 2009] Shi, M.D.; Lin, H.H.; Chiang, T.A.; Tsai, L.Y.; Tsai, S.M.; Lee, Y.C.; Chen, J.H. Andrographolide could inhibit human colorectal carcinoma Lovo cells migration and invasion via down-regulation of MMP-7 expression (2009), Chem. Biol. Interact., 180, 344-352.
[Anand 2009] Anand, S.P.; Selvaraj, P. Effect of 1, 25 dihydroxyvitamin D(3) on matrix metalloproteinases MMP-7, MMP-9 and the inhibitor TIMP-1 in pulmonary tuberculosis (2009), Clin. Immunol., 133, 126-131.
[Luukkaa 2009] Luukkaa, H.; Klemi, P.; Leivo, I.; Maekitie, A.A.; Irish, J.; Gilbert, R.; Perez-Ordonez, B.; Hirsimaeki, P.; Vahlberg, T.; Kivisaari, A.; Kaehaeri, V.M.; Grenman, R. Expression of matrix metalloproteinase-1, -7, -9, -13, Ki-67, and HER-2 in epithelial-myoepithelial salivary gland cancer (2009), Head Neck, 32, 1019-1027.
[Hung 2009] Hung, T.M.; Chang, S.C.; Yu, W.H.; Wang, Y.W.; Huang, C.; Lu, S.C.; Lee, P.H.; Chang, M.F. A novel nonsynonymous variant of matrix metalloproteinase-7 confers risk of liver cirrhosis (2009), Hepatology, 50, 1184-1193.
[Ryu 2009] Ryu, H.Y.; Lee, J.; Yang, S.; Park, H.; Choi, S.; Jung, K.C.; Lee, S.T.; Seong, J.K.; Han, I.O.; Oh, E.S. Syndecan-2 functions as a docking receptor for pro-matrix metalloproteinase-7 in human colon cancer cells (2009), J. Biol. Chem., 284, 35692-35701.
[Zeldich 2010] Zeldich, E.; Koren, R.; Dard, M.; Weinberg, E.; Weinreb, M.; Nemcovsky, C.E. Enamel matrix derivative induces the expression of tissue inhibitor of matrix metalloproteinase-3 in human gingival fibroblasts via extracellular signal-regulated kinase (2010), J. Periodontal Res., 45, 200-206.
[Ansell 2009] Ansell, A.; Jerhammar, F.; Ceder, R.; Grafstroem, R.; Grenman, R.; Roberg, K. Matrix metalloproteinase-7 and -13 expression associate to cisplatin resistance in head and neck cancer cell lines (2009), Oral Oncol., 45, 866-871.
[Almendro 2009] Almendro, V.; Ametller, E.; Garcia-Recio, S.; Collazo, O.; Casas, I.; Auge, J.M.; Maurel, J.; Gascon, P. The role of MMP7 and its cross-talk with the FAS/FASL system during the acquisition of chemoresistance to oxaliplatin (2009), PLoS ONE, 4, e4728.
[Choi 2012] Choi, S.; Kim, J.Y.; Park, J.H.; Lee, S.T.; Han, I.O.; Oh, E.S. The matrix metalloproteinase-7 regulates the extracellular shedding of syndecan-2 from colon cancer cells (2012), Biochem. Biophys. Res. Commun., 417, 1260-1264.
[Heinz 2011] Heinz, A.; Taddese, S.; Sippl, W.; Neubert, R.H.; Schmelzer, C.E. Insights into the degradation of human elastin by matrilysin-1 (2011), Biochimie, 93, 187-194.
[Muta 2010] Muta, Y.; Yasui, N.; Matsumiya, Y.; Kubo, M.; Inouye, K. Expression in Escherichia coli, refolding, and purification of the recombinant mature form of human matrix metalloproteinase 7 (MMP-7) (2010), Biosci. Biotechnol. Biochem., 74, 2515-2517.
[Miyake 2011] Miyake, T.; Yasukawa, K.; Inouye, K. Analysis of the mechanism of inhibition of human matrix metalloproteinase 7 (MMP-7) activity by green tea catechins (2011), Biosci. Biotechnol. Biochem., 75, 1564-1569.
[Muta 2011] Muta, Y.; Inouye, K. Tyr219 of human matrix metalloproteinase 7 is not critical for catalytic activity, but is involved in the broad pH-dependence of the activity (2011), J. Biochem., 150, 183-188.
[Yamamoto 2010] Yamamoto, K.; Miyazaki, K.; Higashi, S. Cholesterol sulfate alters substrate preference of matrix metalloproteinase-7 and promotes degradations of pericellular laminin-332 and fibronectin (2010), J. Biol. Chem., 285, 28862-28873.
[Samukange 2014] Samukange, V.; Yasukawa, K.; Inouye, K. Effects of heparin and cholesterol sulfate on the activity and stability of human matrix metalloproteinase 7 (2014), Biosci. Biotechnol. Biochem., 78, 41-48.
[Liu 2013] Liu, Y.; Tan, H.; Yan, H.; Song, X. Design, synthesis and biological evaluation Of 3,9-diazatetraasteranes as novel matrilysin inhibitors (2013), Chem. Biol. Drug Des., 82, 567-578.
[Yamamoto 2014] Yamamoto, K.; Miyazaki, K.; Higashi, S. Pericellular proteolysis by matrix metalloproteinase-7 is differentially modulated by cholesterol sulfate, sulfatide, and cardiolipin (2014), FEBS J., 281, 3346-3356.
[Grindel 2014] Grindel, B.; Martinez, J.; Pennington, C.; Muldoon, M.; Stave, J.; Chung, L.; Farach-Carson, M. Matrilysin/matrix metalloproteinase-7(MMP7) cleavage of perlecan/HSPG2 creates a molecular switch to alter prostate cancer cell behavior (2014), Matrix Biol., 36, 64-76.
[Huang 2014] Huang, Y.; Yu, H.; Lei, H.; Xie, C.; Zhong, Y. Matrix metalloproteinase 7 is a useful marker for 5-fluorouracil-based adjuvant chemotherapy in stage II and stage III colorectal cancer patients (2014), Med. Oncol., 31, 824.
[Xiao 2016] Xiao, Z.; Chen, C.; Meng, T.; Zhang, W.; Zhou, Q. Resveratrol attenuates renal injury and fibrosis by inhibiting transforming growth factor-beta pathway on matrix metalloproteinase 7 (2016), Exp. Biol. Med. (Maywood), 241, 140-146 .
[Ishikawa 2017] Ishikawa, T.; Kimura, Y.; Hirano, H.; Higashi, S. Matrix metalloproteinase-7 induces homotypic tumor cell aggregation via proteolytic cleavage of the membrane-bound Kunitz-type inhibitor HAI-1 (2017), J. Biol. Chem., 292, 20769-20784 .
[Fu 2019] Fu, H.; Zhou, D.; Zhu, H.; Liao, J.; Lin, L.; Hong, X.; Hou, F.F.; Liu, Y. Matrix metalloproteinase-7 protects against acute kidney injury by priming renal tubules for survival and regeneration (2019), Kidney Int., 95, 1167-1180 .
[Nukuda 2015] Nukuda, A.; Sasaki, C.; Ishihara, S.; Mizutani, T.; Nakamura, K.; Ayabe, T.; Kawabata, K.; Haga, H. Stiff substrates increase YAP-signaling-mediated matrix metalloproteinase-7 expression (2015), Oncogenesis, 4, e165 .
[Garalla 2018] Garalla, H.M.; Lertkowit, N.; Tiszlavicz, L.; Reisz, Z.; Holmberg, C.; Beynon, R.; Simpson, D.; Varga, A.; Kumar, J.D.; Dodd, S.; Pritchard, D.M.; Moore, A.R.; Rosztoczy, A.I.; Wittman, T.; Simpson, A.; Dockray, G.J.; Varro, A. Matrix metalloproteinase (MMP)-7 in Barrett's esophagus and esophageal adenocarcinoma expression, metabolism, and functional significance (2018), Physiol. Rep., 6, e13683 .
[Li 2015] Li, M.; Zhang, Y.; Tian, H.; Zheng, M.; Yang, M.; Fang, H.; Xie, Y.; Jin, J. Nitro-based selective inhibitors against matrix metalloproteinase-7 over matrix metalloproteinase-1 (2015), RSC Adv., 5, 104725-104732 .
[Jang 2019] Jang, B.; Yun, J.H.; Choi, S.; Park, J.; Shin, D.H.; Lee, S.T.; Lee, W.; Oh, E.S. Tyrosine 51 residue of the syndecan-2 extracellular domain is involved in the interaction with and activation of pro-matrix metalloproteinase-7 (2019), Sci. Rep., 9, 10625 .
[Prior 2015] Prior, S.H.; Fulcher, Y.G.; Koppisetti, R.K.; Jurkevich, A.; Van Doren, S.R. Charge-triggered membrane insertion of matrix metalloproteinase-7, supporter of innate immunity and tumors (2015), Structure, 23, 2099-2110 .